Reaction: H(+) [side 1] + ADP [side 1] + Cu(2+) [side 2] + phosphate [side 1] = ATP [side 1] + Cu(2+) [side 1] + H2O [side 1]
Mass and charge balanced. Transport between compartments.
Compounds:
- H(+) (MNXM1; mnx:PROTON), H, charge 1, SMILES [H+]
- ADP (MNXM40333; chebi:456216), C10H12N5O10P2, charge -3, SMILES NC1=NC=NC2=C1N=CN2[C@@H]1O[C@H](COP(=O)([O-])OP(=O)([O-])[O-])[C@@H](O)[C@H]1O
- Cu(2+) (MNXM731166; chebi:29036), Cu, charge 2, SMILES [Cu+2]
- phosphate (MNXM9; chebi:43474), HO4P, charge -2, SMILES [H]OP(=O)([O-])[O-]
- ATP (MNXM3; chebi:30616), C10H12N5O13P3, charge -4, SMILES NC1=NC=NC2=C1N=CN2[C@@H]1O[C@H](COP(=O)([O-])OP(=O)([O-])OP(=O)([O-])[O-])[C@@H](O)[C@H]1O
- H2O (WATER; mnx:WATER), H2O, charge 0, SMILES [H]O[H]

The same reaction in each source database:
- BiGG: ADP C10H12N5O10P2 [cytosol] + H+ [cytosol] + Phosphate [cytosol] + Copper [periplasm] = ATP C10H12N5O13P3 [cytosol] + Copper [cytosol] + H2O H2O [cytosol]
- BiGG: ADP C10H12N5O10P2 [cytosol] + H+ [cytosol] + Phosphate [cytosol] + Copper [u] = ATP C10H12N5O13P3 [cytosol] + Copper [cytosol] + H2O H2O [cytosol]
- BiGG: ADP C10H12N5O10P2 [cytosol] + H+ [cytosol] + Phosphate [cytosol] + Copper [extracellular] = ATP C10H12N5O13P3 [cytosol] + Copper [cytosol] + H2O H2O [cytosol]
- MetaCyc: Cu2+ [inside] + ATP [inside] + H2O [inside] => Cu2+ [outside] + ADP [inside] + phosphate [inside] + H+ [inside]
- ModelSEED: H2O [inside] + ATP [inside] + Cu2+ [inside] = ADP [inside] + Phosphate [inside] + Cu2+ [outside] + H+ [inside]
- ModelSEED: H2O [inside] + ATP [inside] + Cu2+ [inside] = ADP [inside] + Phosphate [inside] + Cu2+ [outside] + H+ [outside]
- ModelSEED: H2O [outside] + ATP [outside] + Cu2+ [outside] = ADP [outside] + Phosphate [outside] + Cu2+ [inside] + H+ [outside]
- VMH: Water [cytosol] + ATP [cytosol] + Cu2+ [cytosol] => h [cytosol] + ADP [cytosol] + hydrogenphosphate [cytosol] + Cu2+ [extracellular]
- VMH: Water [cytosol] + ATP [cytosol] + Cu2+ [cytosol] => h [cytosol] + ADP [cytosol] + hydrogenphosphate [cytosol] + Cu2+ [periplasm]

Names: Copper (Cu+2) ABC transporter (periplasm); Copper export via ATPase; Copper-transporting ATPase; 3.6.3.4-RXN.cd; 3.6.3.4-RXN.ce; ATP phosphohydrolase (Cu2+-exporting); Copper (Cu +1) ABC transporter; Copper (Cu+2) ABC transporter; Copper-translocating P-type ATPase; Cu2+-exporting ATPase; TRANS-RXN-178.cd; TRANS-RXN-181.ce; TRANS-RXN0-207.cp; TRANS-RXN-178.ce; CU2abcpp; P-type Cu(2+) transporter
EC numbers: 3.6.3; 3.6.3.-; 3.6.3.4 (Transferred entry: 7.2.2.9); 3.A.3.-.-; 7.2.2.9 (P-type Cu(2+) transporter); 7.2.2.g
Source identifiers: BiGG CU2abcpp, BiGG CU2abcu_syn, BiGG Cut1, MetaCyc TRANS-RXN-178, ModelSEED rxn05528, ModelSEED rxn08271, ModelSEED rxn27349, ModelSEED rxn29072, ModelSEED rxn38723, ModelSEED rxn39047, ModelSEED rxn47783, VMH Cut1, VMH Cut1pp
MetaNetX MNXR96950
